Implications of Vitamin D Research in Chickens can Advance Human Nutrition and Perspectives for the Future
Implications of Vitamin D Research in Chickens can Advance Human Nutrition and Perspectives for the Future. Matthew F Warren, et al. Curr Dev Nutr. 2021 May;5(5):nzab018. PMC7929256, F3

Metabolic pathway of vitamin D3 to its subsequent metabolite forms. Vitamin D3 in circulation goes to the liver to be converted to 25-hydroxycholecalciferol (25-OH-D3). 25-OH-D3 can be further hydroxylated to either 24,25-dihydroxycholecalciferol [24,25-(OH)2-D3] or 1,25-dihydroxycholecalciferol [1,25-(OH)2-D3]. When 1,25-(OH)2-D3 binds to the vitamin D receptor, then biological effects are exerted through gene transcription. 1,25-(OH)2-D3 can also be further hydroxylated by 24-hydroxylase to 1,24,25-trihydroxycholecalciferol and undergoes a series of reactions to ultimately become calcitroic acid, a water-soluble metabolite that is safely excreted in urine. Adapted with permission from () and ().
